Pathway figure: Natural products targeting the Beta-catenin signaling pathway for cancer therapy
Paper: Targeting β-Catenin Signaling by Natural Products for Cancer Prevention and Therapy. Wen-Kai Yu, et al. Front Pharmacol. 2020;11:984. PMC7338604, F2
Text mining of the figure suggests these Homo sapiens genes: CDH1, PPL, CTNNB1, RPL10

Caption: Natural products targeting the β-catenin signaling pathway for cancer therapy. Many natural products have been discovered to inhibit the β-catenin signaling pathway through (1) down-regulating β-catenin expression, (2) modulating β-catenin phosphorylation, (3) promoting β-catenin protein degradation, (4) inhibiting β-catenin nuclear translocation, and other mechanisms of action. 20(S)-Rh2, 20(S)-ginsenoside Rh2; 4β-HWE, 4β-Hydroxywithanolide E; AEUT, alkaloid-enriched extract of Uncaria tomentosa; APC, adenomatous polyposis coli; β-TrCP, β-Transducin repeat-containing protein; CK1α, casein kinase 1α; EGCG, epigallocatechin-3-gallate; EESB, ethanol extract of Scutellaria barbata D. Don; GS25, 20(S)-25-OCH3-PPD; GSK3β, glycogen synthase kinase 3β; LRP, low-density lipoprotein receptor-related protein; PEITC, phenethyl isothiocyanate; PPL, polysaccharides from Phellinus linteus; TCF/LEF, T cell factor/lymphocyte enhancer factor; TPPE, Teucrium polium plant extract.
